Organism: Homo sapiens
Source: OmniPath curated transcription factor targets

Targets, with the resources that list them (1):
- IL6 (interleukin 6): CollecTRI, CytReg, DoRothEA, ExTRI, TRRUST; PMID 10690529

Transcription factor: GBX2 (gastrulation brain homeobox 2)
